One subsystem of iUMNK88_1353, a genome-scale metabolic model of Escherichia coli UMNK88: 198 reactions and 172 genes (part 1 of 2).

1. 3-hydroxycinnamate hydroxylase, EC 1.14.13.127
   3-hydroxycinnamic acid + H+ + NADH + O2 → 2,3-dihydroxicinnamic acid + H2O + NAD+  (cytosol)
   Genes: UMNK88_397
   Rhea 27849, 27847; KEGG R06787; MetaNetX MNXR94893

2. 2,3-dihydroxycinnamate 1,2-dioxygenase, EC 1.13.11.16
   2,3-dihydroxicinnamic acid + O2 → H+ + 2-hydroxy-6-ketononatrienedioate  (cytosol)
   Genes: UMNK88_398
   KEGG R06788; MetaNetX MNXR97379

3. 2-hydroxy-6-ketononotrienedioate hydrolase, EC 3.7.1.14
   H2O + 2-hydroxy-6-ketononatrienedioate → Fumarate + H+ + 2-Oxopent-4-enoate  (cytosol)
   Genes: UMNK88_399
   MetaNetX MNXR138519

4. 2-oxopent-4-enoate hydratase, EC 4.2.1.80
   H2O + 2-Oxopent-4-enoate → 4-Hydroxy-2-oxopentanoate  (cytosol)
   Genes: UMNK88_400
   Rhea 22582, 22581; MetaNetX MNXR126136

5. 4-hydroxy-2-oxopentanoate aldolase, EC 4.1.3.39, 4.1.2.n4
   4-Hydroxy-2-oxopentanoate → Acetaldehyde + Pyruvate  (cytosol)
   Genes: mhpE [UMNK88_402]
   KEGG R00750; MetaNetX MNXR100679

6. Aldehyde dehydrogenase (acetaldehyde, NAD), EC 1.2.1.3, 1.2.1.5
   Acetaldehyde + H2O + NAD+ → Acetate + 2 H+ + NADH  (cytosol)
   Genes: puuC [UMNK88_1636]
   Rhea 25294, 25297; KEGG R00710; MetaNetX MNXR95749

7. Aldehyde dehydrogenase (acetaldehyde, NADP), EC 1.2.1.4, 1.2.1.-, 1.2.1.5
   Acetaldehyde + H2O + NADP+ → Acetate + 2 H+ + NADPH  (cytosol)
   Genes: UMNK88_4374
   Rhea 25298, 25300; KEGG R00711; MetaNetX MNXR95750

8. 2-dehydro-3-deoxy-6-phosphogalactonate aldolase, EC 4.1.2.21, 4.1.2.55
   2-Dehydro-3-deoxy-D-galactonate 6-phosphate ⇌ Glyceraldehyde 3-phosphate + Pyruvate  (cytosol)
   Genes: UMNK88_4503
   Rhea 24464, 24466; KEGG R01064; MetaNetX MNXR97220

9. Tagatose-bisphosphate aldolase, EC 4.1.2.40
   D-Tagatose 1,6-biphosphate ⇌ Dihydroxyacetone phosphate + Glyceraldehyde 3-phosphate  (cytosol)
   Genes: UMNK88_3889 and UMNK88_3896
   Rhea 22949, 22950; KEGG R01069; MetaNetX MNXR104798

10. L-fuculose 1-phosphate aldolase, EC 4.1.2.17
   L-Fuculose 1-phosphate ⇌ Dihydroxyacetone phosphate + L-Lactaldehyde  (cytosol)
   Genes: UMNK88_3412 or fucA [UMNK88_3485]
   Rhea 12934, 12936; KEGG R02262; MetaNetX MNXR99470

11. Glycerol-3-phosphate dehydrogenase (NADP), EC 1.1.1.94
   Glycerol 3-phosphate + NADP+ ⇌ Dihydroxyacetone phosphate + H+ + NADPH  (cytosol)
   Genes: UMNK88_4395
   Rhea 11096, 11099; KEGG R00844; MetaNetX MNXR99877

12. Rhamnulose-1-phosphate aldolase, EC 4.1.2.19
   L-Rhamnulose 1-phosphate ⇌ Dihydroxyacetone phosphate + L-Lactaldehyde  (cytosol)
   Genes: rhaD [UMNK88_4738]
   Rhea 19689, 19691; KEGG R02263; MetaNetX MNXR104043

13. Lactaldehyde dehydrogenase, EC 1.2.1.22
   H2O + L-Lactaldehyde + NAD+ → 2 H+ + L-Lactate + NADH  (cytosol)
   Genes: UMNK88_1815
   Rhea 14279, 14277; KEGG R01446; MetaNetX MNXR101018

14. Lacaldehyde reductase (S-propane-1,2-diol forming), EC 1.1.1.77
   H+ + L-Lactaldehyde + NADH ⇌ (S)-Propane-1,2-diol + NAD+  (cytosol)
   Genes: fucO [UMNK88_3484]
   Rhea 15936, 15935; KEGG R02258; MetaNetX MNXR95714

15. Methylisocitrate lyase, EC 4.1.3.30
   Methylisocitrate ⇌ Pyruvate + Succinate  (cytosol)
   Genes: prpB [UMNK88_380]
   Rhea 16812, 16811; KEGG R00409; MetaNetX MNXR101415

16. Propanoyl-CoA: succinate CoA-transferase, EC 2.8.3.1
   Propanoyl-CoA + Succinate → Propionate (n-C3:0) + Succinyl-CoA  (cytosol)
   Genes: UMNK88_3616
   MetaNetX MNXR103103

17. Acetate-CoA ligase (ADP-forming), EC 6.2.1.13
   ATP + CoA + Propionate (n-C3:0) → ADP + Phosphate + Propanoyl-CoA  (cytosol)
   Genes: acsA [UMNK88_4930]
   MetaNetX MNXR95221

18. 2-methylcitrate synthase, EC 2.3.3.5
   H2O + Oxaloacetate + Propanoyl-CoA → 2-Methylcitrate + CoA + H+  (cytosol)
   Genes: UMNK88_381
   Rhea 23781, 23780; KEGG R00931; MetaNetX MNXR101417

19. 2-methylcitrate dehydratase, EC 4.2.1.79
   2-Methylcitrate → Cis-2-Methylaconitate + H2O  (cytosol)
   Genes: prpD [UMNK88_382]
   Rhea 17725, 17728; KEGG R04424; MetaNetX MNXR101413

20. 2-methylisocitrate dehydratase, EC 4.2.1.99
   Cis-2-Methylaconitate + H2O ⇌ Methylisocitrate  (cytosol)
   Genes: acnB [UMNK88_116]
   Rhea 17943, 17944; KEGG R04425; MetaNetX MNXR101580

21. Phosphate acetyltransferase, EC 2.3.1.8, 2.3.1.222
   Phosphate + Propanoyl-CoA → CoA + Propanoyl phosphate  (cytosol)
   Genes: pta [UMNK88_2848]
   Rhea 28046, 28049; KEGG R00921; MetaNetX MNXR102416

22. Propionate kinase, EC 2.7.2.15
   ADP + Propanoyl phosphate ⇌ ATP + Propionate (n-C3:0)  (cytosol)
   Genes: ackA [UMNK88_3870]
   MetaNetX MNXR95897

23. Methylmalonyl-CoA mutase
   Succinyl-CoA → (S)-Methylmalonyl-CoA  (cytosol)
   Genes: UMNK88_3612
   MetaNetX MNXR101660

24. Methylmalonyl-CoA decarboxylase, EC 4.1.1.9, 4.1.1.41
   H+ + (S)-Methylmalonyl-CoA → CO2 + Propanoyl-CoA  (cytosol)
   Genes: UMNK88_3614
   Rhea 21398, 21397; KEGG R00923; MetaNetX MNXR101656

25. Methylmalonyl-CoA mutase, EC 5.4.99.2
   Succinyl-CoA → (R)-Methylmalonyl-CoA  (cytosol)
   Genes: UMNK88_3612
   Rhea 22891, 22888; KEGG R00833; MetaNetX MNXR101661

26. 3-(3-hydroxy-phenyl)propionate hydroxylase, EC 1.14.13.127
   3-(3-hydroxy-phenyl)propionate + H+ + NADH + O2 → 3-(2,3-Dihydroxyphenyl)propanoate + H2O + NAD+  (cytosol)
   Genes: UMNK88_397
   Rhea 24786, 24787; KEGG R06786; MetaNetX MNXR94903

27. 2,3-dihydroxypheylpropionate 1,2-dioxygenase, EC 1.13.11.16
   3-(2,3-Dihydroxyphenyl)propanoate + O2 → H+ + 2-Hydroxy-6-oxonona-2,4-diene-1,9-dioate  (cytosol)
   Genes: UMNK88_398
   Rhea 23840, 23843; KEGG R04376; MetaNetX MNXR100695

28. 2-hydroxy-6-ketonona-2,4-dienedioic acid hydrolase, EC 3.7.1.14
   H2O + 2-Hydroxy-6-oxonona-2,4-diene-1,9-dioate → H+ + 2-Oxopent-4-enoate + Succinate  (cytosol)
   Genes: UMNK88_399
   MetaNetX MNXR138518

29. Arabinose-5-phosphate isomerase, EC 5.3.1.13
   D-Ribulose 5-phosphate ⇌ D-Arabinose 5-phosphate  (cytosol)
   Genes: UMNK88_3959 or UMNK88_3381
   Rhea 23105, 23107; KEGG R01530; MetaNetX MNXR95132

30. Alpha-amylase
   1,4-alpha-D-glucan → Maltohexaose  (cytosol)
   Genes: UMNK88_2403
   MetaNetX MNXR95153

31. Amylomaltase (maltohexaose), EC 2.4.1.25
   Maltose + Maltohexaose → D-Glucose + Maltoheptaose  (cytosol)
   Genes: malQ [UMNK88_4184]
   MetaNetX MNXR95803

32. D-glucose O-acetyltransferase, EC 2.3.1.79
   Acetyl-CoA + D-Glucose ⇌ 6-Acetyl-D-glucose + CoA  (cytosol)
   Genes: UMNK88_512
   MetaNetX MNXR143129

33. Xylose isomerase, EC 5.3.1.5
   D-Glucose ⇌ D-Fructose  (cytosol)
   Genes: xylA [UMNK88_4350]
   Rhea 28546, 28547; KEGG R00307; MetaNetX MNXR105254

34. Hexokinase (D-fructose:ATP), EC 2.7.1.1, 2.7.1.4
   ATP + D-Fructose → ADP + D-Fructose 6-phosphate + H+  (cytosol)
   Genes: UMNK88_443
   KEGG R00867; MetaNetX MNXR100614

35. Allulose 6-phosphate epimerase, EC 5.1.3.-
   Allulose 6-phosphate ⇌ D-Fructose 6-phosphate  (cytosol)
   Genes: UMNK88_4950
   KEGG R09031; MetaNetX MNXR95774

36. D-fructose 6-phosphate phosphatase
   D-Fructose 6-phosphate + H2O → D-Fructose + Phosphate  (cytosol)
   Genes: UMNK88_862
   MetaNetX MNXR99077

37. Mannitol-1-phosphate 5-dehydrogenase, EC 1.1.1.17
   D-Mannitol 1-phosphate + NAD+ ⇌ D-Fructose 6-phosphate + H+ + NADH  (cytosol)
   Genes: UMNK88_4386
   Rhea 19664, 19663; KEGG R02703; MetaNetX MNXR101311

38. Mannose-6-phosphate isomerase, EC 5.3.1.8
   D-Mannose 6-phosphate ⇌ D-Fructose 6-phosphate  (cytosol)
   Genes: manA [UMNK88_2072]
   KEGG R01819; MetaNetX MNXR101382

39. Sorbitol-6-phosphate dehydrogenase, EC 1.1.1.140
   NAD+ + D-Sorbitol 6-phosphate ⇌ D-Fructose 6-phosphate + H+ + NADH  (cytosol)
   Genes: UMNK88_3377
   Rhea 19840, 19839; KEGG R05607; MetaNetX MNXR104285

40. Maltodextrin glucosidase (maltoheptaose), EC 3.2.1.20
   H2O + Maltoheptaose → D-Glucose + Maltohexaose  (cytosol)
   Genes: UMNK88_453
   MetaNetX MNXR101623

41. Maltodextrin glucosidase (maltohexaose), EC 3.2.1.20
   H2O + Maltohexaose → D-Glucose + Maltopentaose  (cytosol)
   Genes: UMNK88_453
   MetaNetX MNXR101622

42. Amylomaltase (maltopentaose), EC 2.4.1.25
   Maltose + Maltopentaose → D-Glucose + Maltohexaose  (cytosol)
   Genes: malQ [UMNK88_4184]
   MetaNetX MNXR95802

43. Maltodextrin phosphorylase (maltohexaose), EC 2.4.1.1
   Maltohexaose + Phosphate ⇌ D-Glucose 1-phosphate + Maltopentaose  (cytosol)
   Genes: glgP [UMNK88_4185]
   Rhea 29683, 29684; MetaNetX MNXR101633

44. Maltodextrin phosphorylase (maltopentaose), EC 2.4.1.1
   Maltopentaose + Phosphate ⇌ D-Glucose 1-phosphate + Maltotetraose  (cytosol)
   Genes: glgP [UMNK88_4185]
   Rhea 29650, 29647; MetaNetX MNXR101632

45. Maltodextrin phosphorylase (maltoheptaose), EC 2.4.1.1
   Maltoheptaose + Phosphate ⇌ D-Glucose 1-phosphate + Maltohexaose  (cytosol)
   Genes: glgP [UMNK88_4185]
   MetaNetX MNXR101634

46. Phosphoglucomutase, EC 5.4.2.2, 5.4.2.8, 5.4.2.5
   D-Glucose 1-phosphate ⇌ D-Glucose 6-phosphate  (cytosol)
   Genes: UMNK88_3360 or pgm [UMNK88_725]
   KEGG R08639; MetaNetX MNXR102548

47. Fructoselysine phosphate deglycase
   Fructoselysine Phosphate + H2O ⇌ D-Glucose 6-phosphate + L-Lysine  (cytosol)
   Genes: UMNK88_4137
   MetaNetX MNXR99653

48. Alpha,alpha-trehalose-phosphate synthase (UDP-forming), EC 2.4.1.15
   D-Glucose 6-phosphate + UDPglucose → H+ + Alpha,alpha'-Trehalose 6-phosphate + UDP  (cytosol)
   Genes: otsA [UMNK88_2367]
   Rhea 18890, 18891; KEGG R00836, R06043; MetaNetX MNXR143415

49. Trehalose-6-phosphate hydrolase, EC 3.2.1.93, 3.2.1.122
   H2O + Alpha,alpha'-Trehalose 6-phosphate → D-Glucose 6-phosphate + D-Glucose  (cytosol)
   Genes: treC [UMNK88_5186]
   Rhea 23009, 23010; KEGG R06113, R00837; MetaNetX MNXR104925

50. Trehalose-phosphatase, EC 3.1.3.12
   H2O + Alpha,alpha'-Trehalose 6-phosphate → Phosphate + Trehalose  (cytosol)
   Genes: otsB [UMNK88_2368]
   Rhea 23420, 23423; KEGG R02778, R06228; MetaNetX MNXR104926

51. Alpha,alpha-trehalase, EC 3.2.1.28
   H2O + Trehalose → 2 D-Glucose  (cytosol)
   Genes: UMNK88_4297
   Rhea 20868, 20869; KEGG R00010, R06103; MetaNetX MNXR95163

52. UDPglucose--hexose-1-phosphate uridylyltransferase, EC 2.7.7.12
   Alpha-D-Galactose 1-phosphate + UDPglucose ⇌ D-Glucose 1-phosphate + UDPgalactose  (cytosol)
   Genes: galT [UMNK88_797]
   Rhea 13989, 13991; KEGG R00955; MetaNetX MNXR143436

53. UDPglucose 4-epimerase, EC 5.1.3.2
   UDPglucose ⇌ UDPgalactose  (cytosol)
   Genes: galE [UMNK88_798]
   Rhea 22170, 22168; KEGG R00291; MetaNetX MNXR143428

54. Amylomaltase (maltotetraose), EC 2.4.1.25
   Maltose + Maltotetraose → D-Glucose + Maltopentaose  (cytosol)
   Genes: malQ [UMNK88_4184]
   MetaNetX MNXR95801

55. Maltodextrin glucosidase (maltopentaose), EC 3.2.1.20, 3.2.1.74
   H2O + Maltopentaose → D-Glucose + Maltotetraose  (cytosol)
   Genes: UMNK88_453
   MetaNetX MNXR101621

56. Maltodextrin glucosidase (maltotetraose)
   H2O + Maltotetraose → D-Glucose + Maltotriose  (cytosol)
   Genes: UMNK88_453
   MetaNetX MNXR101620

57. Amylomaltase (maltotriose), EC 2.4.1.25
   Maltose + Maltotriose → D-Glucose + Maltotetraose  (cytosol)
   Genes: malQ [UMNK88_4184]
   MetaNetX MNXR95800

58. Maltodextrin glucosidase (maltotriose), EC 3.2.1.20
   H2O + Maltotriose → D-Glucose + Maltose  (cytosol)
   Genes: UMNK88_453
   MetaNetX MNXR101619

59. Maltose O-acetyltransferase, EC 2.3.1.79
   Acetyl-CoA + Maltose ⇌ Acetyl-maltose + CoA  (cytosol)
   Genes: UMNK88_512
   KEGG R01556, R06251; MetaNetX MNXR101351

60. Alpha-amylase (periplasm)
   1,4-alpha-D-glucan → Maltohexaose  (periplasm)
   Genes: UMNK88_4356
   MetaNetX MNXR95153

61. Arbutin 6-phosphate glucohydrolase, EC 3.2.1.86
   Arbutin 6-phosphate + H2O → D-Glucose 6-phosphate + Hydroquinone  (cytosol)
   Genes: UMNK88_3595
   MetaNetX MNXR95165

62. N-acetylmuramate 6-phosphate hydrolase, EC 4.2.1.126
   N-acetylmuramate 6-phosphate + H2O → N-Acetyl-D-glucosamine 6-phosphate + D-Lactate  (cytosol)
   Genes: murQ [UMNK88_3031]
   Rhea 26411, 26410; KEGG R08555; MetaNetX MNXR95273

63. N-acetylmannosamine 6-phosphate epimerase, EC 5.1.3.9
   N-Acetyl-D-mannosamine 6-phosphate ⇌ N-Acetyl-D-glucosamine 6-phosphate  (cytosol)
   Genes: UMNK88_3984
   Rhea 25259, 25257; KEGG R02087; MetaNetX MNXR95804

64. N-acetylglucosamine-6-phosphate deacetylase, EC 3.5.1.25
   N-Acetyl-D-glucosamine 6-phosphate + H2O → Acetate + D-Glucosamine 6-phosphate  (cytosol)
   Genes: nagA [UMNK88_712]
   Rhea 22936, 22938; KEGG R02059; MetaNetX MNXR95528

65. Glucosamine-6-phosphate deaminase, EC 3.5.99.6
   D-Glucosamine 6-phosphate + H2O → D-Fructose 6-phosphate + Ammonium  (cytosol)
   Genes: nagB [UMNK88_713]
   KEGG R00765; MetaNetX MNXR99905

66. N-Acetylneuraminate lyase, EC 4.1.3.3
   N-Acetylneuraminate → N-Acetyl-D-mannosamine + Pyruvate  (cytosol)
   Genes: nanA [UMNK88_3986]
   Rhea 23297, 23298; KEGG R01811; MetaNetX MNXR95296

67. N-acetyl-D-mannosamine kinase, EC 2.7.1.60
   N-Acetyl-D-mannosamine + ATP → N-Acetyl-D-mannosamine 6-phosphate + ADP + H+  (cytosol)
   Genes: UMNK88_3983
   Rhea 25253, 25256; KEGG R02705; MetaNetX MNXR95805

68. Alcohol dehydrogenase (glycerol), EC 1.1.1.72, 1.1.1.21
   D-Glyceraldehyde + H+ + NADH ⇌ Glycerol + NAD+  (cytosol)
   Genes: UMNK88_407
   Rhea 30029, 30027; KEGG R01036; MetaNetX MNXR95709

69. Glycerol dehydrogenase, EC 1.1.1.6
   Glycerol + NAD+ → Dihydroxyacetone + H+ + NADH  (cytosol)
   Genes: UMNK88_4784
   Rhea 13770, 13772; KEGG R01034; MetaNetX MNXR100326

70. Dihydroxyacetone phosphotransferase, EC 2.7.1.121
   Dihydroxyacetone + Phosphoenolpyruvate → Dihydroxyacetone phosphate + Pyruvate  (cytosol)
   Genes: dhaK [UMNK88_1515] and UMNK88_1514 and UMNK88_1513 and UMNK88_3017 and ptsP [UMNK88_3018]
   Rhea 18383, 18382; KEGG R01012; MetaNetX MNXR97364

71. Glycerol kinase, EC 2.7.1.30
   ATP + Glycerol → ADP + Glycerol 3-phosphate + H+  (cytosol)
   Genes: glpK [UMNK88_4763]
   Rhea 21644, 21645; KEGG R00847; MetaNetX MNXR100348

72. Glycerol-3-phosphatase, EC 3.1.3.2, 3.1.3.21
   Glycerol 3-phosphate + H2O → Glycerol + Phosphate  (cytosol)
   Genes: UMNK88_862
   KEGG R00841; MetaNetX MNXR99894

73. Aldehyde dehydrogenase (phenylacetaldehyde, NAD), EC 1.2.1.5, 1.2.1.39
   H2O + NAD+ + Phenylacetaldehyde ⇌ 2 H+ + NADH + Phenylacetic acid  (cytosol)
   Genes: UMNK88_1792
   Rhea 21392, 21395; KEGG R02536; MetaNetX MNXR95743

74. Phenylacetate-CoA ligase, EC 6.2.1.30
   ATP + CoA + Phenylacetic acid → AMP + Phenylacetyl-CoA + Diphosphate  (cytosol)
   Genes: paaF [UMNK88_1805]
   Rhea 20959, 20958; KEGG R02539; MetaNetX MNXR102315

75. Ring 1,2-phenylacetyl-CoA epoxidase (NADPH)
   H+ + NADPH + O2 + Phenylacetyl-CoA → H2O + NADP+ + Ring 1,2-epoxyphenylacetyl-CoA  (cytosol)
   Genes: UMNK88_1795 and UMNK88_1796 and UMNK88_1797 and paaJ [UMNK88_1798] and UMNK88_1799
   MetaNetX MNXR102314

76. Ring 1,2-epoxyphenylacetyl-CoA isomerase (oxepin-CoA forming)
   Ring 1,2-epoxyphenylacetyl-CoA ⇌ 2-oxepin-2(3H)-ylideneacetyl-CoA  (cytosol)
   Genes: paaB [UMNK88_1801]
   MetaNetX MNXR103993

77. Oxepin-CoA hydrolase/ 3-oxo-5,6-dehydrosuberyl-CoA semialdehyde dehydrogenase (NADP+)
   2-oxepin-2(3H)-ylideneacetyl-CoA + 2 H2O + NADP+ → 3-oxo-5,6-dehydrosuberyl-CoA + 2 H+ + NADPH  (cytosol)
   Genes: paaN [UMNK88_1794]
   Rhea 34875, 34876; MetaNetX MNXR102240

78. 3-oxo-5,6-dehydrosuberyl-CoA thiolase, EC 2.3.1.223
   3-oxo-5,6-dehydrosuberyl-CoA + CoA → 2,3-dehydroadipyl-CoA + Acetyl-CoA  (cytosol)
   Genes: paaB [UMNK88_1801] and pcaF [UMNK88_1804]
   Rhea 34441, 34440; MetaNetX MNXR102241

79. 2,3-dehydroadipyl-CoA hydratase, EC 4.2.1.17
   2,3-dehydroadipyl-CoA + H2O ⇌ (3S)-3-Hydroxyadipyl-CoA  (cytosol)
   Genes: UMNK88_1800
   Rhea 34864, 34866; MetaNetX MNXR97357

80. 3-hydroxyadipyl-CoA dehydrogenase (NAD+), EC 1.1.1.35, 1.1.1.157
   (3S)-3-Hydroxyadipyl-CoA + NAD+ ⇌ H+ + NADH + 3-Oxoadipyl-CoA  (cytosol)
   Genes: paaC [UMNK88_1802]
   Rhea 34851, 34852; KEGG R06941; MetaNetX MNXR100555

81. 3-oxoadipyl-CoA thiolase, EC 2.3.1.16, 2.3.1.174
   CoA + 3-Oxoadipyl-CoA → Acetyl-CoA + Succinyl-CoA  (cytosol)
   Genes: pcaF [UMNK88_1804]
   Rhea 19482, 19483; KEGG R00829; MetaNetX MNXR94967

82. Acetyl-CoA:acetoacetyl-CoA transferase, EC 2.8.3.9, 2.8.3.8
   Acetoacetate + Acetyl-CoA → Acetoacetyl-CoA + Acetate  (cytosol)
   Genes: UMNK88_2770 and UMNK88_2771
   Rhea 27809, 27807; KEGG R01359; MetaNetX MNXR95193

83. Acetyl-CoA:butyrate-CoA transferase, EC 2.8.3.8
   Acetyl-CoA + Butyrate (n-C4:0) → Acetate + Butanoyl-CoA  (cytosol)
   Genes: UMNK88_2770 and UMNK88_2771
   MetaNetX MNXR96217

84. Acetyl-CoA:hexanoate-CoA transferase, EC 2.8.3.8
   Acetyl-CoA + Hexanoate (n-C6:0) → Acetate + Hexanoyl-CoA (n-C6:0CoA)  (cytosol)
   Genes: UMNK88_2770 and UMNK88_2771
   MetaNetX MNXR100751

85. Aldehyde dehydrogenase (propanal, NADP)
   H2O + NADP+ + Propanal → 2 H+ + NADPH + Propionate (n-C3:0)  (cytosol)
   Genes: UMNK88_4374
   MetaNetX MNXR95754

86. Aldehyde dehydrogenase (butanal, NAD)
   Butanal + H2O + NAD+ → Butyrate (n-C4:0) + 2 H+ + NADH  (cytosol)
   MetaNetX MNXR95755

87. Allose kinase, EC 2.7.1.55
   D-Allose + ATP → ADP + D-Allose 6-phosphate + H+  (cytosol)
   Genes: UMNK88_4949
   KEGG R03576; MetaNetX MNXR95765

88. Allose 6-phosphate isomerase, EC 5.3.1.6
   D-Allose 6-phosphate ⇌ Allulose 6-phosphate  (cytosol)
   Genes: rpiB [UMNK88_4955]
   Rhea 28430, 28433; KEGG R09030; MetaNetX MNXR95766

89. Allantoate amidohydrolase, EC 3.5.3.9
   Allantoate + 2 H2O + 2 H+ → CO2 + 2 Ammonium + (-)-Ureidoglycolate  (cytosol)
   Genes: allC [UMNK88_566]
   Rhea 32279, 32281; MetaNetX MNXR95768

90. Ureidoglycolate dehydrogenase, EC 1.1.1.154, 1.1.1.350
   NAD+ + (-)-Ureidoglycolate → H+ + NADH + Oxalureate  (cytosol)
   Genes: allD [UMNK88_567]
   Rhea 15330, 15331; KEGG R02935; MetaNetX MNXR105152

91. Altronate hydrolase, EC 4.2.1.7
   D-Altronate → 2-Dehydro-3-deoxy-D-gluconate + H2O  (cytosol)
   Genes: UMNK88_3847
   Rhea 15959, 15960; KEGG R01540; MetaNetX MNXR138045

92. 2-dehydro-3-deoxygluconokinase, EC 2.7.1.45, 2.7.1.178
   2-Dehydro-3-deoxy-D-gluconate + ATP → 2-Dehydro-3-deoxy-D-gluconate 6-phosphate + ADP + H+  (cytosol)
   Genes: UMNK88_4305
   Rhea 14799, 14797; KEGG R01541; MetaNetX MNXR138209

93. L-arabinose isomerase, EC 5.3.1.4, 5.3.1.5
   L-Arabinose ⇌ L-Ribulose  (cytosol)
   Genes: UMNK88_60
   MetaNetX MNXR95922

94. L-ribulokinase (L-ribulose), EC 2.7.1.16
   ATP + L-Ribulose → ADP + H+ + L-Ribulose 5-phosphate  (cytosol)
   Genes: araB [UMNK88_61]
   Rhea 22075, 22072; KEGG R02439; MetaNetX MNXR103433

95. L-ribulose-phosphate 4-epimerase, EC 5.1.3.4
   L-Ribulose 5-phosphate ⇌ D-Xylulose 5-phosphate  (cytosol)
   Genes: UMNK88_5146 or araD [UMNK88_4368] or araD [UMNK88_59]
   Rhea 22370, 22371; KEGG R05850; MetaNetX MNXR103434

96. Adenosine hydrolase, EC 3.2.2.8, 3.2.2.7, 3.2.2.1
   Adenosine + H2O → Adenine + D-Ribose  (cytosol)
   Genes: UMNK88_28
   Rhea 18672, 18671; KEGG R01245; MetaNetX MNXR95459

97. Ribokinase, EC 2.7.1.15
   ATP + D-Ribose → ADP + H+ + Alpha-D-Ribose 5-phosphate  (cytosol)
   Genes: rbsK [UMNK88_4564]
   MetaNetX MNXR103431

98. Phosphopentomutase, EC 5.4.2.7, 5.4.2.2
   Alpha-D-Ribose 1-phosphate ⇌ Alpha-D-Ribose 5-phosphate  (cytosol)
   Genes: UMNK88_4145 or deoB [UMNK88_5302]
   MetaNetX MNXR103115

99. Ribose 5-phosphate phosphatase
   H2O + Alpha-D-Ribose 5-phosphate → Phosphate + D-Ribose  (cytosol)
   Genes: UMNK88_862
   MetaNetX MNXR103410

100. L-ascorbate 6-phosphate lactonase, EC 3.1.1.-
   L-ascorbate-6-phosphate + H2O → 3-keto-L-gulonate-6-phosphate + H+  (cytosol)
   Genes: UMNK88_5139
   Rhea 28803, 28804; KEGG R07677; MetaNetX MNXR138067

Subsystem: Alternate Carbon Metabolism